Pathway: glycine biosynthesis
Organism: Bordetella petrii (strain ATCC BAA-461 / DSM 12804 / CCUG 43448 / CIP 107267 / Se-1111R)

Class: Amino-acid biosynthesis

Sub-pathway: glycine from L-serine
Step 1 of 1: Serine hydroxymethyltransferase, gene glyA (Bpet0614), UniProt A9I292, EC 2.1.2.1
  (6R)-5,10-methylene-5,6,7,8-tetrahydrofolate + glycine + H2O = (6S)-5,6,7,8-tetrahydrofolate + L-serine [RHEA:15481]
  Cofactors: pyridoxal 5'-phosphate
  Location: Cytoplasm
  Evidence for the pathway: by sequence model
